MNXR194099: reaction in the MetaNetX namespace

Reaction: NADH + H(+) + O2 + toralactone = CO2 + 1-(3,4,5-trihydroxy-7-methoxynaphthalen-2-yl)propan-2-one + NAD(+)
Mass and charge balanced.
Compounds:
- NADH (MNXM10; chebi:57945), C21H27N7O14P2, charge -2, SMILES NC(=O)C1=CN([C@@H]2O[C@H](COP(=O)([O-])OP(=O)([O-])OC[C@H]3O[C@@H](N4C=NC5=C4N=CN=C5N)[C@H](O)[C@@H]3O)[C@@H](O)[C@H]2O)C=CC1
- H(+) (MNXM1; mnx:PROTON), H, charge 1, SMILES [H+]
- O2 (MNXM735438; chebi:15379), O2, charge 0, SMILES O=O
- toralactone (MNXM87470; chebi:78029), C15H12O5, charge 0, SMILES COC1=CC2=CC3=C(C(=O)OC(C)=C3)C(O)=C2C(O)=C1
- CO2 (MNXM13; chebi:16526), CO2, charge 0, SMILES O=C=O
- 1-(3,4,5-trihydroxy-7-methoxynaphthalen-2-yl)propan-2-one (MNXM748202; chebi:146020), C14H14O5, charge 0, SMILES COC1=CC2=CC(CC(C)=O)=C(O)C(O)=C2C(O)=C1
- NAD(+) (MNXM8; chebi:57540), C21H26N7O14P2, charge -1, SMILES NC(=O)C1=CC=C[N+]([C@@H]2O[C@H](COP(=O)([O-])OP(=O)([O-])OC[C@H]3O[C@@H](N4C=NC5=C4N=CN=C5N)[C@H](O)[C@@H]3O)[C@@H](O)[C@H]2O)=C1

The same reaction in each source database:
- Rhea 62912: toralactone + NADH + O2 + H(+) = 1-(3,4,5-trihydroxy-7-methoxynaphthalen-2-yl)propan-2-one + CO2 + NAD(+)
